N-(2-(4-bromocinnamylamino)ethyl)-5-isoquinolinesulfonamide
Apostichopus japonicus, Comparative Toxicogenomics Database, MeSH C063509

Interactions in context:
- N-(2-(4-bromocinnamylamino)ethyl)-5-isoquinolinesulfonamide inhibits the reaction [[Estradiol results in increased activity of GPER1 protein] which results in increased phosphorylation of MAPK1 protein] (PMID 37372083)
- N-(2-(4-bromocinnamylamino)ethyl)-5-isoquinolinesulfonamide inhibits the reaction [[Estradiol results in increased activity of GPER1 protein] which results in increased phosphorylation of MAPK3 protein] (PMID 37372083)
